Reaction: 4 Reduced acceptor (MNXM1102419) + all-trans-lycopene (MNXM1364638) = 15-cis-phytoene (MNXM1370262) + 4 Acceptor (MNXM8975)
Not balanced or not checked.

The same reaction in each source database:
- KEGG: 15-cis-Phytoene + 4 Acceptor <=> Lycopene + 4 Reduced acceptor

Names: 15-cis-phytoene:acceptor oxidoreductase (lycopene-forming); phytoene desaturase (lycopene-forming)
EC numbers: 1.3.99.31 (phytoene desaturase (lycopene-forming))
Source identifiers: KEGG R09716
MetaNetX MNXR113128
